Relations of Homo sapiens NNMT in KEGG, through Pathway Commons
The pairs below are inferred automatically from reactions and complexes. Any citations are for those, not for the pair itself.

NNMT catalyses a step that follows the step catalysed by GNMT; HNMT; INMT; KMT5B; METTL6; TPMT.
NNMT catalyses a step that precedes the step catalysed by GNMT; HNMT; INMT; KMT5B; METTL6; TPMT.